Transport systems of one family in the Transporter Classification Database ().

The SV40 ER membrane penitration complex involving the DnaJ-B12 protein of 375 aas and 1 TMS or the transmembrane J-protein B14 as well as Erlin1 (SPFH1; 346 aas and 1 TMS) and Erlin2 (SPFH2; 339 aas and 1 TMS) (Inoue and Tsai 2017). Kinesin-1 (KIF5B or KNS1) may serve as the motor (Ravindran et al. 2017). See family description for details.
  Example: The SV40 penitration complex DnaJ-B12 (Q9NXW2) Erlin1 (O75477) Erlin2 (O94905) Transmembrane DnaJ-protein B14 (Q8TBM8) Kinesin-1 (P33176)
  Proteins: DNAJB12 (Q9NXW2) - DnaJ homolog subfamily B member 12 - Homo sapiens (Human) - 1 TMS - Endoplasmic reticulum membrane / Single-pass membrane protein; ERLIN1 (O75477) - Erlin-1 - Homo sapiens (Human) - 1 TMS; ERLIN2 (O94905) - Erlin-2 - Homo sapiens (Human) - 1 TMS - Endoplasmic reticulum membrane / Single-pass type II membrane protein; DNAJB14 (Q8TBM8) - DnaJ homolog subfamily B member 14 - Homo sapiens (Human) - 2 TMS - Endoplasmic reticulum membrane / Single-pass membrane protein; KIF5B (P33176) - Kinesin-1 heavy chain - Homo sapiens (Human) - 1 TMS - Cytoplasm
  Structures: 1BG2, 1MKJ, 2P4N, 3J8X, 3J8Y, 4HNA, 4LNU, 5LT0, 5LT1, 5LT2, 5LT3, 5LT4, 6OJQ, 2CTP

The entry described above is The Polyoma Virus SV40 ER Penetration Channel (VPEC) Family (TC 1.P.1).